Complex: High-throughput cluster 243
Organism: Saccharomyces cerevisiae S288C
Source: YHTP2008, clusters from affinity purification and mass spectrometry

Subunits:
MDM20
NAT3

Related known complex: NatB complex